MNXR201875: reaction in the MetaNetX namespace

Reaction: S-adenosyl-L-homocysteine (MNXM1102167) + 7,8-dihydroxy-4'-methoxyflavone (MNXM1377956) + H(+) (MNXM1) = S-adenosyl-L-methionine (MNXM1363767) + 4',7,8-trihydroxyflavone (MNXM148681)
Mass and charge balanced.
Compounds:
- S-adenosyl-L-homocysteine (MNXM1102167; chebi:57856), C14H20N6O5S, charge 0, SMILES NC1=NC=NC2=C1N=CN2[C@@H]1O[C@H](CSCC[C@H]([NH3+])C(=O)[O-])[C@@H](O)[C@H]1O
- 7,8-dihydroxy-4'-methoxyflavone (MNXM1377956; chebi:192777), C16H11O5, charge -1, SMILES COC1=CC=C(C2=CC(=O)C3=C(O2)C(O)=C([O-])C=C3)C=C1
- H(+) (MNXM1; mnx:PROTON), H, charge 1, SMILES [H+]
- S-adenosyl-L-methionine (MNXM1363767; chebi:59789), C15H23N6O5S, charge 1, SMILES C[S+](CC[C@H]([NH3+])C(=O)[O-])C[C@H]1O[C@@H](N2C=NC3=C2N=CN=C3N)[C@H](O)[C@@H]1O
- 4',7,8-trihydroxyflavone (MNXM148681; chebi:192709), C15H9O5, charge -1, SMILES O=C1C=C(C2=CC=C(O)C=C2)OC2=C1C=CC([O-])=C2O

The same reaction in each source database:
- Rhea 73295: 4',7,8-trihydroxyflavone + S-adenosyl-L-methionine = 7,8-dihydroxy-4'-methoxyflavone + S-adenosyl-L-homocysteine + H(+)
